# Ubenimex (JP18/INN)
KEGG drug D00087
Also called: Bestatin (TN)

Properties
* Formula: C16H24N2O4
* Exact mass: 308.1736
* Mol weight: 308.37
* Source: Streptomyces olivoreticuli

Efficacy
* Antineoplastic, Immunomodulator

Targets
* ANPEP (CD13)

Classification
* Therapeutic category of drugs in Japan > 4  Agents affecting cellular function > 42  Antineoplastics > 429  Miscellaneous > 4299  Others
* Target-based classification of drugs > Peptidases and inhibitors > Metallo peptidases > Family M1 > ANPEP (CD13)
* Drugs listed in the Japanese Pharmacopoeia > Chemicals

Comment
* natural product
* Same as: C00732
* Therapeutic category: 4299
* Product: D00087<JP>

Cross-references
* CAS: 58970-76-6
* PubChem: 7847155
* LigandBox: D00087
* NIKKAJI: J12.831G
